Kidins220-Ngfr-Ntrk1 complex
Organism: Rattus norvegicus
Source: CORUM 5.0

Subunits:
1. Kidins220
2. Ngfr
3. Ntrk1